GCHFR (Homo sapiens): relations recorded in Comparative Toxicogenomics Database
Gene-to-gene relations here were derived automatically, often by joining two papers through a shared chemical. They need not mean that one gene acts on the other.

GCHFR has its expression controlled by NOG [PMID 27188386].
GCHFR is affected by 17beta-estradiol [PMID 23019147]; CGP 52608 [PMID 28238834]; Copper [PMID 20971185]; Enterolactone [PMID 19167446]; O-methyleugenol [PMID 32234424]; Resveratrol [PMID 19167446]; Rosiglitazone [PMID 25572481]; acrolein [PMID 32699268]; aflatoxin B1 [PMID 19770486, 20106945, 22100608]; all-trans-retinoic acid [PMID 17045167]; alpha-pinene [PMID 32699268]; atrazine [PMID 22378314]; avobenzone [PMID 31016361]; benzo[a]pyrene [PMID 20106945, 27901495, 32234424]; benzo[a]pyrene diol epoxide I [PMID 20382639]; beta-naphthoflavone [PMID 32858204]; bisphenol A [PMID 30903817]; butanal [PMID 26079696]; cisplatin [PMID 27392435]; cobalt dichloride [PMID 19376846, 24612858]; copper(II) sulfate [PMID 19549813]; coumestrol [PMID 19167446]; crocidolite asbestos [PMID 29523930]; cyclosporin A [PMID 20106945, 25562108]; dorsomorphin [PMID 27188386].
GCHFR is affected by entinostat [PMID 26272509, 27188386]; ethyl methanesulfonate [PMID 23649840]; formaldehyde [PMID 23649840]; glycidyl methacrylate [PMID 36641056]; hydrogen peroxide [PMID 20044591]; ivermectin [PMID 32959892]; lead(0) [PMID 28903495]; methyl methanesulfonate [PMID 23649840]; nickel atom [PMID 24768652, 25583101]; ozone [PMID 32699268]; panobinostat [PMID 26272509, 27188386]; paracetamol [PMID 29067470, 33387578]; phenylmercury acetate [PMID 27188386]; rotenone [PMID 29955902]; silicon dioxide [PMID 25895662]; sodium arsenite [PMID 24570342, 29361514]; sulforaphane [PMID 31838189]; sunitinib [PMID 31533062]; tert-butyl hydroperoxide [PMID 15336504]; urethane [PMID 28818685]; valproic acid [PMID 25979313, 26272509, 27188386, 29154799, 35594946]; volatile organic compound [PMID 32699268].
GCHFR is in a complex with RORA.